Glycerophospholipid metabolism in Verminephrobacter eiseniae (strain EF01-2)

Class: Membrane lipid metabolism

Member: Glycerol-3-phosphate dehydrogenase [NAD(P)+], gene gpsA (Veis_0042), UniProt A1WDX8, EC 1.1.1.94
  dihydroxyacetone phosphate + NADH + H(+) => sn-glycerol 3-phosphate + NAD(+) [RHEA:11092]
  dihydroxyacetone phosphate + NADPH + H(+) => sn-glycerol 3-phosphate + NADP(+) [RHEA:11096]
  Location: Cytoplasm
  Evidence for the pathway: by sequence model
